dihydrosanguinarine 10-monooxygenase
Rhea reaction RHEA:10528

Enzyme classification: EC 1.14.14.100, dihydrosanguinarine 10-monooxygenase
Equation: dihydrosanguinarine + reduced [NADPH--hemoprotein reductase] + O2 = 10-hydroxydihydrosanguinarine + oxidized [NADPH--hemoprotein reductase] + H2O + H(+)
Left side:
- dihydrosanguinarine: CHEBI:17209; formula C20H15NO4, charge 0; SMILES CN1Cc2c(ccc3c2OCO3)-c2ccc3cc4c(cc3c21)OCO4
- reduced [NADPH--hemoprotein reductase]: GENERIC:11964; reactive part FMNH2 (CHEBI:57618)
- O2 [dioxygen]: CHEBI:15379; formula O2, charge 0; SMILES O=O
Right side:
- 10-hydroxydihydrosanguinarine: CHEBI:15878; formula C20H15NO5, charge 0; SMILES CN1Cc2c3c(cc(O)c2-c2ccc4cc5c(cc4c21)OCO5)OCO3
- oxidized [NADPH--hemoprotein reductase]: GENERIC:11965; reactive part FMN (CHEBI:58210)
- H2O [water]: CHEBI:15377; formula H2O, charge 0; SMILES O
- H(+) [hydron]: CHEBI:15378; formula H, charge 1; SMILES [H+]
Reaction SMILES (left to right): CN1C/C2=C(/C=C\C3=C2OCO3)C2=C1\C1=C\C3=C(/C=C1/C=C\2)OCO3.CC1=C(C)C=C2C(=C1)NC1=C(NC(=O)NC1=O)N2C[C@H](O)[C@H](O)[C@H](O)COP(=O)([O-])[O-].O=O>>CN1CC2=C3OCOC3=CC(O)=C2C2=C1C1=C/C3=C(\C=C/1C=C2)OCO3.CC1=C(C)C=C2C(=C1)/N=C1/C(=O)[N-]C(=O)N=C1N2C[C@H](O)[C@H](O)[C@H](O)COP(=O)([O-])[O-].[H]O[H].[H+]
Status: approved, chemically balanced.
Gene Ontology function: GO:0047088 dihydrosanguinarine 10-monooxygenase activity
Cross-references: MetaCyc 1.14.13.56-RXN; KEGG R04702
Comment: Published in: De-Eknamkul, W., Tanahashi, T. and Zenk, M.H. Enzymic 10-hydroxylation and 10-O-methylation of dihydrosanguinarine in dihydrochelirubine formation by Eschscholtzia. Phytochemistry 31 (1992) 2713–2717. DOI:10.1016/0031-9422(92)83617-8
